MNXR153250: acetylgalactosaminyl-O-glycosyl-glycoprotein beta-1,3-N-acetylglucosaminyltransferase

Reaction: UDP + G00028 = UDP-N-acetyl-D-glucosamine + N-Acetyl-alpha-D-galactosaminyl-polypeptide
Not balanced or not checked.
Compounds:
- UDP (MNXM1102130; keggG:G10619)
- G00028 (MNXM730522; keggG:G00028)
- UDP-N-acetyl-D-glucosamine (MNXM736712; keggG:G10610)
- N-Acetyl-alpha-D-galactosaminyl-polypeptide (MNXM7559; keggC:C04387), C8H14NO6*, charge 0, SMILES [*]O[C@H]1O[C@H](CO)[C@H](O)[C@H](O)[C@H]1NC(C)=O
EC numbers: 2.4.1.147 (acetylgalactosaminyl-O-glycosyl-glycoprotein beta-1,3-N-acetylglucosaminyltransferase)

The same reaction in each source database:
- KEGG R05909: UDP-N-acetyl-D-glucosamine + Tn antigen <=> UDP + G00028
